Signalling family: COMPLEMENT signalling
Organism: Homo sapiens
Source: CellChatDB v2

Ligand -> receptor pairs (+ joins subunits):
1. C3 -> C3AR1 (secreted signaling; KEGG: hsa04080)
2. C3 -> CR2 (secreted signaling; PMID 16234578)
3. C3 -> ITGAM+ITGB2 (secreted signaling; PMID 16234578)
4. C3 -> ITGAX+ITGB2 (secreted signaling; PMID 16234578)
5. C4A -> C3AR1 (secreted signaling; PMID 16234578)
6. C4A -> CR2 (secreted signaling; PMID 16234578)
7. C5 -> C5AR1 (secreted signaling; KEGG: hsa04080)

Ligand-side genes: C3 (Complement C3); C4A (Complement C4-A); C5 (Complement C5)
Receptor genes: C3AR1 (C3a anaphylatoxin chemotactic receptor); C5AR1 (C5a anaphylatoxin chemotactic receptor 1); CR2 (Complement receptor type 2); ITGAM (Integrin alpha-M); ITGAX (Integrin alpha-X); ITGB2 (Integrin beta-2)